Menaquinone biosynthesis in Francisella tularensis subsp. holarctica (strain LVS)

Class: Quinol/quinone metabolism

Sub-pathway: menaquinol from 1,4-dihydroxy-2-naphthoate
Step 2 of 2: Ubiquinone/menaquinone biosynthesis C-methyltransferase UbiE, gene ubiE (FTL_0405), UniProt Q2A524, EC 2.1.1.163, 2.1.1.201
  a 2-demethylmenaquinol + S-adenosyl-L-methionine = a menaquinol + S-adenosyl-L-homocysteine + H(+) [RHEA:42640]
  a 2-methoxy-6-(all-trans-polyprenyl)benzene-1,4-diol + S-adenosyl-L-methionine = a 5-methoxy-2-methyl-3-(all-trans-polyprenyl)benzene-1,4-diol + S-adenosyl-L-homocysteine + H(+) [RHEA:28286]
  Evidence for the pathway: by sequence model
